Drug: Risvodetinib succinate (USAN)
KEGG drug D12829

[Properties]
  Formula: C33H34N8O2. C4H6O4
  Exact mass: 692.3071
  Mol weight: 692.76

[Efficacy]
  Antiparkinsonian, Tyrosine kinase inhibitor

[Targets]
  ABL1

[Pathways of the targets]
  Cell cycle (hsa04110)
  Axon guidance (hsa04360)
  Neurotrophin signaling pathway (hsa04722)

[Class]
  Antineoplastic
  DG01918  Tyrosine kinase inhibitor

[Classification]
  Drug groups > Antineoplastic > DG01918  Tyrosine kinase inhibitor > DG03300  Risvodetinib
  Target-based classification of drugs > Protein kinases > Non-receptor tyrosine kinases > ABL family > ABL1

[Comment]
  Treatment of Parkinson's disease
  Chemical structure group: DG03300

[Cross-references]
  CAS: 2939716-13-7
  PubChem: 497621242
